Ortholog: mitochondrial pyruvate carrier 1
KEGG ortholog K22138
Symbol: MPC1

## Pathways
* Peroxisome - yeast (map04149)
* Diabetic cardiomyopathy (map05415)

## Diseases
* Mitochondrial pyruvate carrier deficiency (H02197)

## Functional classification
* KEGG Orthology (KO) > Brite Hierarchies > Protein families: genetic information processing > Mitochondrial biogenesis
* KEGG Orthology (KO) > Brite Hierarchies > Protein families: signaling and cellular processes > Transporters
* Mitochondrial biogenesis > Mitochondrial protein import machinery > Inner mambrane > Other inner membrane factors
* Transporters > Solute carrier family (SLC) > SLC54: Mitochondrial pyruvate carrier

## Genes in model organisms
* Homo sapiens (human): MPC1L, MPC1
* Mus musculus (house mouse): Mpc1l, Mpc1, Gm13570
* Drosophila melanogaster (fruit fly): Mpc1
* Caenorhabditis elegans (nematode): mpc-1
* Saccharomyces cerevisiae (budding yeast): MPC1
* Arabidopsis thaliana (thale cress): AT5G20090
* Rattus norvegicus (rat): Mpc1, Mpc1l
* Danio rerio (zebrafish): mpc1
* Schizosaccharomyces pombe (fission yeast): mpc1
* Oryza sativa japonica (Japanese rice): 4345559, 4346901

## Cross-references
* GO: 0050833
* TC: 2.A.105.1

## References
* Bricker DK et al. A mitochondrial pyruvate carrier required for pyruvate uptake in yeast, Drosophila, and humans. Science 337:96-100 (2012) doi:10.1126/science.1218099
* Vanderperre B et al. MPC1-like Is a Placental Mammal-specific Mitochondrial Pyruvate Carrier Subunit Expressed in Postmeiotic Male Germ Cells. J Biol Chem 291:16448-61 (2016) doi:10.1074/jbc.M116.733840
* Trachtulec Z and Forejt J. Synteny of orthologous genes conserved in mammals, snake, fly, nematode, and fission yeast. Mamm Genome 12:227-31 (2001) doi:10.1007/s003350010259
